myosin light chain 3
KEGG ortholog K12749
Symbol: MYL3

Pathways:
- Cardiac muscle contraction (map04260)
- Adrenergic signaling in cardiomyocytes (map04261)
- Apelin signaling pathway (map04371)
- Motor proteins (map04814)
- Cytoskeleton in muscle cells (map04820)
- Hypertrophic cardiomyopathy (map05410)
- Dilated cardiomyopathy (map05414)

Diseases:
- Hypertrophic cardiomyopathy (H00292)

Functional classification:
- KEGG Orthology (KO) > Brite Hierarchies > Protein families: signaling and cellular processes > Cytoskeleton proteins
- Cytoskeleton proteins > Eukaryotic cytoskeleton proteins > Actin filaments / Microfilaments > Actin-binding proteins > Myosins

Genes in model organisms:
- Homo sapiens (human): MYL3
- Mus musculus (house mouse): Myl3
- Rattus norvegicus (rat): Myl3

References:
- Kurabayashi M et al. Molecular cloning and characterization of human atrial and ventricular myosin alkali light chain cDNA clones. J Biol Chem 263:13930-6 (1988) PMID:3417683
